isonicotinate acyl radical (cpd35736) in ModelSEED biochemistry

formula C6H4NO, charge 0, mass 106.104; SMILES O=C=C1C=C[N]C=C1; InChIKey RYAGVHNWJVQVSI-UHFFFAOYSA-N

MetaCyc CPD-20007

Formed in:
- H2O2 + 2 Isoniazid <=> 2 H2O + 2 Diimine + 2 isonicotinate acyl radical (rxn44505)
Consumed in:
- NAD + NADH + 2 isonicotinate acyl radical <=> H+ + 2 INH-NADH adduct (rxn42238)